B4GALNT2: pathway-derived functional interactions
Reactome functional interaction network. Organism: Homo sapiens.

- B4GALNT2 acts on [catalysis] UMOD.